The elongation-desaturation pathway for the metabolism of n-6 and n-3 polyunsaturated fatty acids
Omega-3 Fatty Acids and PPARγ in Cancer. Iris J. Edwards, et al. PPAR Res. 2008;2008:358052. PMC2526161, F2

Possible Homo sapiens genes, matched automatically to the figure's text: ELOVL5, ELOVL2, SPTA1
